EC 2.7.4.7: phosphomethylpyrimidine kinase (BRENDA)
Reaction: ATP + (4-amino-2-methylpyrimidin-5-yl)methyl phosphate = ADP + (4-amino-2-methylpyrimidin-5-yl)methyl diphosphate
Class: Transferases > Transferring phosphorus-containing groups > Phosphotransferases with a phosphate group as acceptor
Synonyms: 2-methyl-4-amino-5-hydroxymethylpyrimidine monophosphate kinase, HMP-P kinase, hydroxymethylpyrimidine phosphokinase, kinase, phosphomethylpyrimidine (phosphorylating), Thi20, Thi20p, Thi20p protein, Thi21p protein, ThiD
BRENDA pathways: vitamin B1 metabolism
KEGG pathways: Thiamine metabolism
MetaCyc pathways: 4-amino-2-methyl-5-diphosphomethylpyrimidine biosynthesis I; 4-amino-2-methyl-5-diphosphomethylpyrimidine biosynthesis II; hydroxymethylpyrimidine salvage; thiamine diphosphate salvage IV (yeast); thiamine phosphate formation from pyrithiamine and oxythiamine (yeast)

Protein in Escherichia coli: studied in [Reddick 1998]; thiD (P76422) [Thamm 2017]
Natural substrates and products in Escherichia coli: ATP + 2-methyl-4-amino-5-hydroxymethylpyrimidine -> ADP + 2-methyl-4-amino-5-phosphomethylpyrimidine (involved in thiamine biosynthesis) [Reddick 1998]; ATP + 2-methyl-4-amino-5-phosphomethylpyrimidine -> ADP + 2-methyl-4-amino-5-diphosphomethylpyrimidine [Reddick 1998]; ATP + 4-amino-2-methyl-5-(phosphooxymethyl)pyrimidine -> ADP + 4-amino-2-methyl-5-(diphosphooxymethyl)pyrimidine [Thamm 2017]
Substrates and products in Escherichia coli: ATP + 2-methyl-4-amino-5-hydroxymethylpyrimidine -> ADP + 2-methyl-4-amino-5-phosphomethylpyrimidine [Reddick 1998]; the enzyme performs double phosphorylation on 4-amino-5-hydroxymethyl-2-methylpyrimidine (HMP) [Thamm 2017]
Metals and ions in Escherichia coli: Mg2+ (required) [Thamm 2017]
KM in Escherichia coli: 0.023 mM for 2-methyl-4-amino-5-hydroxymethylpyrimidine phosphate (pH 8.0, 25°C, recombinant ThiD) [Reddick 1998]; 0.15 mM for 2-methyl-4-amino-5-hydroxymethylpyrimidine (pH 8.0, 25°C, recombinant ThiD) [Reddick 1998]; 0.193 mM for ATP (pH 8.0, 25°C, recombinant ThiD) [Reddick 1998]; 0.00232 mM for 4-amino-2-methyl-5-(phosphooxymethyl)pyrimidine (pH 7.5, temperature not specified in the publication, recombinant enzyme ThiD) [Thamm 2017]
kcat in Escherichia coli: 0.07 s-1 for ATP (pH 8.0, 25°C, recombinant ThiD) [Reddick 1998]; 0.07 s-1 for 2-methyl-4-amino-5-hydroxymethylpyrimidine phosphate (pH 8.0, 25°C, recombinant ThiD) [Reddick 1998]; 0.0867 s-1 for 2-methyl-4-amino-5-hydroxymethylpyrimidine (pH 8.0, 25°C, recombinant ThiD) [Reddick 1998]; 0.034 s-1 for 4-amino-2-methyl-5-(phosphooxymethyl)pyrimidine (pH 7.5, temperature not specified in the publication, recombinant enzyme ThiD) [Thamm 2017]
kcat/KM in Escherichia coli: 14.66 mM-1 s-1 for 4-amino-2-methyl-5-(phosphooxymethyl)pyrimidine (pH 7.5, temperature not specified in the publication, recombinant enzyme ThiD) [Thamm 2017]
Function in Escherichia coli: evolution (ThiD is a member of the ribokinase family, but differs from other members in catalyzing two consecutive phosphorylations. The other members of the family catalyze only the phosphorylation of a hydroxymethyl group to give a monophosphate, i.e. the equivalent of the HMP kinase reaction. The HMP kinase activity of ThiD is hence presumably ancestral and the HMP-P kinase activity is an evolutionary novelty) [Thamm 2017]; metabolism (the enzyme takes part in the bacterial thiamin biosynthesis and salvage pathways, overview) [Thamm 2017]; physiological function (the bifunctional canonical kinase (ThiD) that converts the thiamin biosynthesis intermediate hydroxymethylpyrimidine (HMP) monophosphate into the diphosphate (EC 2.7.4.7) can also very efficiently convert free HMP into the monophosphate (EC 2.7.1.49) in prokaryotes, plants, and fungi. This HMP kinase activity enables salvage of HMP, but it is not substrate-specific and so allows toxic HMP analogues and damage products to infiltrate the thiamin biosynthesis pathway) [Thamm 2017]
Variants in Escherichia coli: construction of a thiD knockout mutant strain, complementation of the Escherichia coli DELTA thiD knockout mutant is possible by heterologous expression of gene ThiD2, ThiD2 proteins catalyze phosphorylation of HMP monophosphate, but not of HMP or its toxic analogues and damage products such as bacimethrin and 5-(hydroxymethyl)-2-methylpyrimidin-4-ol. As strictly monofunctional HMP monophosphate kinases (EC 2.7.4.7), ThiD2 proteins eliminate a potentially fatal vulnerability of canonical ThiD, at the cost of the ability to reclaim HMP formed by thiamin turnover [Thamm 2017]
Subunits in Escherichia coli: tetramer (4 * 33000, SDS-PAGE) [Reddick 1998]; tetramer (4 * 31232, deduced from nucleotide sequence) [Reddick 1998]
Molecular weight in Escherichia coli: 31232 Da (4 * 31232, deduced from nucleotide sequence) [Reddick 1998]; 33000 Da (4 * 33000, SDS-PAGE) [Reddick 1998]
pH optimum in Escherichia coli: 7.5 (assay at) [Thamm 2017]
Cloning in Escherichia coli: overexpression of ThiD in Escherichia coli [Reddick 1998]
Purification in Escherichia coli: his-tagged recombinant ThiD [Reddick 1998]
Names used in Escherichia coli: HMP-P kinase [Reddick 1998, Thamm 2017]; ThiD [Reddick 1998, Thamm 2017]; hydroxymethylpyrimidine phosphate kinase [Thamm 2017]; see also EC 2.7.1.49 [Thamm 2017]

Protein in Saccharomyces cerevisiae: studied in [Lewin 1961, Kawasaki 2005]; THI20 (Q08224) (trifunctional enzyme EC 3.5.99.2/EC 2.7.1.49/EC 2.7.4.7) [Haas 2005]; THI20 (Q08224) (trifunctional enzyme: EC 3.5.99.2/EC 2.7.1.49/EC 2.7.4.7) [Onozuka 2008]; THI20 (Q08224) (bifunctional hydroxymethylpyrimidine/phosphomethylpyrimidine kinase) [French 2011]
Natural substrates and products in Saccharomyces cerevisiae: ATP + 2-methyl-4-amino-5-phosphomethylpyrimidine -> ADP + 2-methyl-4-amino-5-diphosphomethylpyrimidine (specific for ATP; product: product demonstrated in crude extract) [Lewin 1961]; ATP + (4-amino-2-methylpyrimidin-5-yl)methyl phosphate -> ADP + (4-amino-2-methylpyrimidin-5-yl)methyl diphosphate [Haas 2005, Onozuka 2008]; ATP + 4-amino-2-methyl-phosphomethylpyrimidine -> ADP + 4-amino-2-methyl-5-diphosphomethylpyrimidine (enzyme is required for thiamin biosynthesis) [Kawasaki 2005]
Substrates and products in Saccharomyces cerevisiae: ATP + 4-amino-2-methyl-phosphomethylpyrimidine -> ADP + 4-amino-2-methyl-5-diphosphomethylpyrimidine (the Thi20p protein has a greater ability than the Thi21p protein to catalyze the reaction) [Kawasaki 2005]; Thi20p is involved in thiamine synthesis from pyrithiamin and oxythiamin [Onozuka 2008]
Metals and ions in Saccharomyces cerevisiae: Mg2+ (required for activity) [Lewin 1961]; Mn2+ (may substitute for Mg2+) [Lewin 1961]
Inhibitors (-) in Saccharomyces cerevisiae: p-hydroxymercuribenzoate (1 mM, complete inhibition) [Lewin 1961]
pH optimum in Saccharomyces cerevisiae: 7 (assay at) [Lewin 1961]; 8 (assay at) [Haas 2005]; 7.5 (assay at) [Onozuka 2008]
Temperature optimum in Saccharomyces cerevisiae: 38 °C (assay at) [Lewin 1961]; 32 °C (assay at) [Haas 2005]; 37 °C (assay at) [Onozuka 2008]
Crystal structure in Saccharomyces cerevisiae: to 2.7 A resolution. Enzyme is composed of a ThiD-like N-terminal domain that catalyzes the phosphorylation of 4-amino-5-hydroxymethyl-2-methylpyrimidine and 4-amino-5-hydroxymethyl-2-methylpyrimidine phosphate and a TenA-like C-terminal domain with thiaminase activity. The structure reveals an overall dimeric organization in which N-terminal domains and C-terminal domains form ThiD-like and TenA-like local dimers. A relatively flexible linker region composed of a loop and a short helix joins the two domains. This linker region and a flexible N-terminal extension occupy the interface between the ThiD-like and TenA-like dimers. The N-terminal extension is composed of a single beta-strand that packs against and extends the length of the internal beta-sheet of the ThiD-like domain and a short alpha-helix [French 2011]
Cloning in Saccharomyces cerevisiae: expression in Escherichia coli [Haas 2005, Kawasaki 2005]; overexpression in Escherichia coli [Onozuka 2008]
Purification in Saccharomyces cerevisiae: partial [Lewin 1961, Kawasaki 2005, Onozuka 2008]
Names used in Saccharomyces cerevisiae: Thi20 [Haas 2005, French 2011]; 2-methyl-4-amino-5-hydroxymethylpyrimidine monophosphate kinase [Kawasaki 2005]; HMP-P kinase [Kawasaki 2005]; Thi20p protein [Kawasaki 2005]; Thi21p protein [Kawasaki 2005]; Thi20p [Onozuka 2008]

Protein in Sulfurimonas denitrificans: Suden_2055 (Q30NV2) (i.e. Thiomicrospira denitrificans strain ATCC 33889 / DSM 1251) [Thamm 2017]
Natural substrates and products in Sulfurimonas denitrificans: ATP + 4-amino-2-methyl-5-(phosphooxymethyl)pyrimidine -> ADP + 4-amino-2-methyl-5-(diphosphooxymethyl)pyrimidine [Thamm 2017]
Substrates and products in Sulfurimonas denitrificans: the enzyme performs double phosphorylation on 4-amino-5-hydroxymethyl-2-methylpyrimidine (HMP) [Thamm 2017]
Metals and ions in Sulfurimonas denitrificans: Mg2+ (required) [Thamm 2017]
KM in Sulfurimonas denitrificans: 0.00512 mM for 4-amino-2-methyl-5-(phosphooxymethyl)pyrimidine (pH 7.5, temperature not specified in the publication, recombinant enzyme ThiD2) [Thamm 2017]
kcat in Sulfurimonas denitrificans: 0.011 s-1 for 4-amino-2-methyl-5-(phosphooxymethyl)pyrimidine (pH 7.5, temperature not specified in the publication, recombinant enzyme ThiD2) [Thamm 2017]
kcat/KM in Sulfurimonas denitrificans: 2.15 mM-1 s-1 for 4-amino-2-methyl-5-(phosphooxymethyl)pyrimidine (pH 7.5, temperature not specified in the publication, recombinant enzyme ThiD2) [Thamm 2017]
Function in Sulfurimonas denitrificans: metabolism (the enzyme takes part in the bacterial thiamin biosynthesis and salvage pathways, overview) [Thamm 2017]; physiological function (ThiD2 proteins catalyze phosphorylation of HMP monophosphate, but not of HMP or its toxic analogues and damage products such as bacimethrin and 5-(hydroxymethyl)-2-methylpyrimidin-4-ol. As strictly monofunctional HMP monophosphate kinases (EC 2.7.4.7), ThiD2 proteins eliminate a potentially fatal vulnerability of canonical ThiD, at the cost of the ability to reclaim HMP formed by thiamin turnover. ThiD2 genes confer resistance to bacimethrin) [Thamm 2017]
Variants in Sulfurimonas denitrificans: complementation of the Escherichia coli DELTA thiD knockout mutant is possible by heterologous expression of gene ThiD2. Strains expressing a standalone ThiD2 protein are 10fold more resistant than wild-type against bacimethrin toxicity. ThiD2 genes confer resistance to bacimethrin [Thamm 2017]
pH optimum in Sulfurimonas denitrificans: 7.5 (assay at) [Thamm 2017]
Cloning in Sulfurimonas denitrificans: gene thiD2, functional complementation of an Escherichia coli DELTAthiD knockout mutant strain, recombinant expression of His-tagged enzyme in Escherichia coli strain BL21-CodonPlus (DE3)-RIPL [Thamm 2017]
Purification in Sulfurimonas denitrificans: recombinant His-tagged enzyme from Escherichia coli strain BL21-CodonPlus (DE3)-RIPL by nickel affinity chromatography and desalting gel filtration [Thamm 2017]
Names used in Sulfurimonas denitrificans: HMP-P kinase [Thamm 2017]; hydroxymethylpyrimidine phosphate kinase [Thamm 2017]; Suden_2055 (locus name) [Thamm 2017]; TdThiD2 [Thamm 2017]; ThiD2 [Thamm 2017]; ThiD2 domain-containing protein (UniProt) [Thamm 2017]

Protein in Campylobacter concisus: A7ZG21 [Thamm 2017]
Natural substrates and products in Campylobacter concisus: ATP + 4-amino-2-methyl-5-(phosphooxymethyl)pyrimidine -> ADP + 4-amino-2-methyl-5-(diphosphooxymethyl)pyrimidine [Thamm 2017]
Substrates and products in Campylobacter concisus: the enzyme performs double phosphorylation on 4-amino-5-hydroxymethyl-2-methylpyrimidine (HMP) [Thamm 2017]
Metals and ions in Campylobacter concisus: Mg2+ (required) [Thamm 2017]
Function in Campylobacter concisus: metabolism (the enzyme takes part in the bacterial thiamin biosynthesis and salvage pathways, overview) [Thamm 2017]; physiological function (ThiD2 proteins catalyze phosphorylation of HMP monophosphate, but not of HMP or its toxic analogues and damage products such as bacimethrin and 5-(hydroxymethyl)-2-methylpyrimidin-4-ol. As strictly monofunctional HMP monophosphate kinases (EC 2.7.4.7), ThiD2 proteins eliminate a potentially fatal vulnerability of canonical ThiD, at the cost of the ability to reclaim HMP formed by thiamin turnover. ThiD2 genes confer resistance to bacimethrin) [Thamm 2017]
Variants in Campylobacter concisus: complementation of the Escherichia coli DELTA thiD knockout mutant is possible by heterologous expression of gene ThiD2. Strains expressing a standalone ThiD2 protein are 10fold more resistant than wild-type against bacimethrin toxicity. ThiD2 genes confer resistance to bacimethrin [Thamm 2017]
pH optimum in Campylobacter concisus: 7.5 (assay at) [Thamm 2017]
Cloning in Campylobacter concisus: gene thiD2, functional complementation of an Escherichia coli DELTAthiD knockout mutant strain, recombinant expression of His-tagged enzyme in Escherichia coli strain BL21-CodonPlus (DE3)-RIPL [Thamm 2017]
Purification in Campylobacter concisus: recombinant His-tagged enzyme from Escherichia coli strain BL21-CodonPlus (DE3)-RIPL by nickel affinity chromatography and desalting gel filtration [Thamm 2017]
Names used in Campylobacter concisus: CCC13826_0338 (locus name) [Thamm 2017]; CcThiD2 [Thamm 2017]; HMP-P kinase [Thamm 2017]; hydroxymethylpyrimidine phosphate kinase [Thamm 2017]; thiamine phosphate synthase (UniProt) [Thamm 2017]; ThiD2 [Thamm 2017]

Protein in Salmonella enterica subsp. enterica serovar Typhimurium: studied in [Cheng 2002]
Reaction and mechanism in Salmonella enterica subsp. enterica serovar Typhimurium: ATP + 4-amino-2-methyl-5-(phosphooxymethyl)pyrimidine = ADP + 4-amino-2-methyl-5-(diphosphooxymethyl)pyrimidine (proposed reaction mechanism) [Cheng 2002]
Substrates and products in Salmonella enterica subsp. enterica serovar Typhimurium: ATP + 2-methyl-4-amino-5-hydroxymethylpyrimidine -> ADP + 2-methyl-4-amino-5-phosphomethylpyrimidine [Cheng 2002]; ATP + 2-methyl-4-amino-5-phosphomethylpyrimidine -> ADP + 2-methyl-4-amino-5-diphosphomethylpyrimidine [Cheng 2002]
Subunits in Salmonella enterica subsp. enterica serovar Typhimurium: dimer (crystallization data) [Cheng 2002]
Crystal structure in Salmonella enterica subsp. enterica serovar Typhimurium: hanging drop vapor diffusion, 6 mg/ml HMPP kinase, hanging drops contain 0.002 mL protein solution and 0.002 ml reservoir solution, crystal without HMP are obtained using a reservoir solution containing 1.35 M MgSO4, 150 mM MES, pH 7.0, crystals with HMP are obtained with 1.4 M MgSO4 and 150 M MES, crystals of native HMP-P kinase diffract to 2.3 A resolution [Cheng 2002]
Purification in Salmonella enterica subsp. enterica serovar Typhimurium: recombinant HMP-P kinase [Cheng 2002]
Names used in Salmonella enterica subsp. enterica serovar Typhimurium: HMP-P kinase [Cheng 2002]; ThiD [Cheng 2002]

Protein in Staphylococcus aureus: thiD (P66915) (bifunctional hydroxymethylpyrimidine/phosphomethylpyrimidine kinase) [Nodwell 2012]
Inhibitors (-) in Staphylococcus aureus: (6R)-6-[(2E)-4-oxo-6-phenylhex-2-en-1-yl]-5,6-dihydro-2H-pyran-2-one (lactone isolated from Cryptocarya rugulosa, covalent inhibition) [Nodwell 2012]; (6R)-6-[(2E)-6-(4-ethynylphenyl)-4-oxohex-2-en-1-yl]-5,6-dihydro-2H-pyran-2-one (derivative of a lactone isolated from Cryptocarya rugulosa, covalent inhibition) [Nodwell 2012]; (6S)-6-[(2E)-6-(4-ethynylphenyl)-4-oxohex-2-en-1-yl]tetrahydro-2H-pyran-2-one (derivative of a lactone isolated from Cryptocarya rugulosa, covalent inhibition) [Nodwell 2012]
IC50 in Staphylococcus aureus: 0.014 mM for (6R)-6-[(2E)-6-(4-ethynylphenyl)-4-oxohex-2-en-1-yl]-5,6-dihydro-2H-pyran-2-one (pH not specified in the publication, temperature not specified in the publication) [Nodwell 2012]; 0.025 mM for (6R)-6-[(2E)-4-oxo-6-phenylhex-2-en-1-yl]-5,6-dihydro-2H-pyran-2-one (pH not specified in the publication, temperature not specified in the publication) [Nodwell 2012]; 0.032 mM for (6S)-6-[(2E)-6-(4-ethynylphenyl)-4-oxohex-2-en-1-yl]tetrahydro-2H-pyran-2-one (pH not specified in the publication, temperature not specified in the publication) [Nodwell 2012]

Protein in Brassica napus: BTH1 (O48881) [Kim 1998]
Natural substrates and products in Brassica napus: ATP + 2-methyl-4-amino-5-phosphomethylpyrimidine -> ADP + 2-methyl-4-amino-5-diphosphomethylpyrimidine (enzyme has both 2-methyl-4-amino-5-hydroxymethylpyrimidine phosphate kinase and thiamin-phosphate diphosphatase activities, involved in thiamine biosynthesis) [Kim 1998]
Substrates and products in Brassica napus: ATP + 2-methyl-4-amino-5-phosphomethylpyrimidine -> ADP + 2-methyl-4-amino-5-diphosphomethylpyrimidine (enzyme has both 2-methyl-4-amino-5-hydroxymethylpyrimidine phosphate kinase and thiamin-phosphate diphosphatase activities) [Kim 1998]
Localisation in Brassica napus: plastid (putative plastid target signal in BTH1 suggests plastidic localization) [Kim 1998]
Subunits in Brassica napus: enzyme has 2 distinct domains related to TMP-PPase and HMP-P kinase activities [Kim 1998]
Cloning in Brassica napus: cloning of BTH1 cDNA in Escherichia coli [Kim 1998]

Protein in Campylobacter concisus 13826: A7ZG21 [Thamm 2017]
Natural substrates and products in Campylobacter concisus 13826: ATP + 4-amino-2-methyl-5-(phosphooxymethyl)pyrimidine -> ADP + 4-amino-2-methyl-5-(diphosphooxymethyl)pyrimidine [Thamm 2017]
Substrates and products in Campylobacter concisus 13826: the enzyme performs double phosphorylation on 4-amino-5-hydroxymethyl-2-methylpyrimidine (HMP) [Thamm 2017]

Protein in Sulfurimonas denitrificans ATCC 33889 / Sulfurimonas denitrificans DSM 1251: Suden_2055 (Q30NV2) (i.e. Thiomicrospira denitrificans strain ATCC 33889 / DSM 1251) [Thamm 2017]
Natural substrates and products in Sulfurimonas denitrificans ATCC 33889 / Sulfurimonas denitrificans DSM 1251: ATP + 4-amino-2-methyl-5-(phosphooxymethyl)pyrimidine -> ADP + 4-amino-2-methyl-5-(diphosphooxymethyl)pyrimidine [Thamm 2017]
Substrates and products in Sulfurimonas denitrificans ATCC 33889 / Sulfurimonas denitrificans DSM 1251: the enzyme performs double phosphorylation on 4-amino-5-hydroxymethyl-2-methylpyrimidine (HMP) [Thamm 2017]

Natural substrates and products in Saccharomyces cerevisiae YPH500: ATP + 4-amino-2-methyl-phosphomethylpyrimidine -> ADP + 4-amino-2-methyl-5-diphosphomethylpyrimidine (enzyme is required for thiamin biosynthesis) [Kawasaki 2005]
Substrates and products in Saccharomyces cerevisiae YPH500: ATP + 4-amino-2-methyl-phosphomethylpyrimidine -> ADP + 4-amino-2-methyl-5-diphosphomethylpyrimidine (the Thi20p protein has a greater ability than the Thi21p protein to catalyze the reaction) [Kawasaki 2005]

Protein in Escherichia coli BW25113: thiD (P76422) [Thamm 2017]
Natural substrates and products in Escherichia coli BW25113: ATP + 4-amino-2-methyl-5-(phosphooxymethyl)pyrimidine -> ADP + 4-amino-2-methyl-5-(diphosphooxymethyl)pyrimidine [Thamm 2017]

References:
[Kim 1998] Kim, Y.S.; Nosaka, K.; Downs, D.M.; Kwak, J.M.; Park, D.; Chung, I.K.; Nam, H.G. A Brassica cDNA clone encoding a bifunctional hydroxymethylpyrimidine kinase/thiamin-phosphate pyrophosphorylase involved in thiamin biosynthesis (1998), Plant Mol. Biol., 37, 955-966.
[Lewin 1961] Lewin, L.M.; Brown, G.M. The biosynthesis of thiamine. III. Mechanism of enzymatic formation of the pyrophosphate ester of 2-methyl-4-amino-5-hydroxymethylpyrimidine (1961), J. Biol. Chem., 236, 2768-2771.
[Reddick 1998] Reddick, J.J.; Kinsland, C.; Nicewonger, R.; Christian, T.; Downs, D.M.; Winkler, M.E.; Begley, T.P. Overexpression, purification and characterization of two pyrimidine kinases involved in the biosynthesis of thiamin: 4-amino-5-hydroxymethyl-2-methylpyrimidine kinase and 4-amino-5-hydroxymethyl-2-methylpyrimidine phosphate kinase (1998), Tetrahedron, 54, 15983-15991.
[Cheng 2002] Cheng, G.; Bennett, E.M.; Begley, T.P.; Ealick, S.E. Crystal structure of 4-amino-5-hydroxymethyl-2-methylpyrimidine phosphate kinase from Salmonella typhimurium at 2.3.ANG. resolution (2002), Structure, 10, 225-235.
[Haas 2005] Haas, A.L.; Laun, N.P.; Begley, T.P. Thi20, a remarkable enzyme from Saccharomyces cerevisiae with dual thiamin biosynthetic and degradation activities (2005), Bioorg. Chem., 33, 338-344.
[Kawasaki 2005] Kawasaki, Y.; Onozuka, M.; Mizote, T.; Nosaka, K. Biosynthesis of hydroxymethylpyrimidine pyrophosphate in Saccharomyces cerevisiae (2005), Curr. Genet., 47, 156-162.
[Onozuka 2008] Onozuka, M.; Konno, H.; Kawasaki, Y.; Akaji, K.; Nosaka, K. Involvement of thiaminase II encoded by the THI20 gene in thiamin salvage of Saccharomyces cerevisiae (2008), FEMS Yeast Res., 8, 266-275.
[French 2011] French, J.B.; Begley, T.P.; Ealick, S.E. Structure of trifunctional THI20 from yeast (2011), Acta Crystallogr. Sect. D, 67, 784-791.
[Nodwell 2012] Nodwell, M.B.; Menz, H.; Kirsch, S.F.; Sieber, S.A. Rugulactone and its analogues exert antibacterial effects through multiple mechanisms including inhibition of thiamine biosynthesis (2012), ChemBioChem, 13, 1439-1446.
[Thamm 2017] Thamm, A.M.; Li, G.; Taja-Moreno, M.; Gerdes, S.Y.; de Crecy-Lagard, V.; Bruner, S.D.; Hanson, A.D. A strictly monofunctional bacterial hydroxymethylpyrimidine phosphate kinase precludes damaging errors in thiamin biosynthesis (2017), Biochem. J., 474, 2887-2895 .